mir29a-1 (ZFIN:ZDB-MIRNAG-050103-14)
GO-CAM causal activity model. Organism: Danio rerio.

Annotated activities:
- mir29a-1 has no recorded molecular function [no data found: GO_REF:0000015]
- mir29a-1 acts causally upstream of or within response to vitamin D [direct assay: PMID 24650217]
- mir29a-1 acts causally upstream of or within miRNA-mediated post-transcriptional gene silencing [author statement without traceable support: PMID 11679670]
Other statements:
- mir29a-1 has no recorded location [no data found: GO_REF:0000015]